AMP biosynthesis via salvage pathway in Prochlorococcus marinus (strain MIT 9211)

Class: Purine metabolism

Sub-pathway: AMP from ADP
Step 1 of 1: Adenylate kinase, gene adk (P9211_16591), UniProt A9BCM8, EC 2.7.4.3
  AMP + ATP = 2 ADP [RHEA:12973]
  Location: Cytoplasm
  Evidence for the pathway: by sequence model

Sub-pathway: AMP from adenine
Step 1 of 1: Adenine phosphoribosyltransferase, gene apt (P9211_14741), UniProt A9BC43, EC 2.4.2.7
  AMP + diphosphate = 5-phospho-alpha-D-ribose 1-diphosphate + adenine [RHEA:16609]
  Location: Cytoplasm
  Function: Catalyzes a salvage reaction resulting in the formation of AMP, that is energically less costly than de novo synthesis.
  Evidence for the pathway: by sequence model
